# TWIST1
Type: protein
Organism: Homo sapiens
Identifier: Q15672
Protein name: Twist-related protein 1

Curated causal relations that act on it:
AKT (protein family: AKT1, AKT2, AKT3) up-regulates TWIST1 by phosphorylation at Ser42 (GGRKRRSsRRSAGGG).
  Evidence (PMID 20400976; Homo sapiens): Moreover, phosphorylation of twist-1 at ser42 was shown in vivo in various human cancer tissues, suggesting that this post-translational modification ensures functional activation of twist-1 after promotion of survival during carcinogenesis.

AKT1 (RAC-alpha serine/threonine-protein kinase) up-regulates TWIST1 by phosphorylation at Ser42 (GGRKRRSsRRSAGGG).
  Evidence (PMID 20400976; Homo sapiens): Moreover, phosphorylation of twist-1 at ser42 was shown in vivo in various human cancer tissues, suggesting that this post-translational modification ensures functional activation of twist-1 after promotion of survival during carcinogenesis.

AKT2 (RAC-beta serine/threonine-protein kinase) up-regulates the activity of TWIST1 by phosphorylation at Ser42 (GGRKRRSsRRSAGGG).
  Evidence (PMID 26759241; Homo sapiens): AKT2 phosphorylates Twist1 at S42 to enhance Twist1 mediated E-cadherin suppression.

CSNK2A1 (Casein kinase II subunit alpha) up-regulates TWIST1 by phosphorylation at Ser18 (SPADDSLsNSEEEPD), Ser20 (ADDSLSNsEEEPDRQ).
  Evidence (PMID 21559372; Homo sapiens): Further investigation revealed that il-6 stabilizes twist in scchn cell lines through casein kinase 2 (ck2) phosphorylation of twist residues s18 and s20, and that this phosphorylation inhibits degradation of twist.

ERK1/2 (protein family: MAPK3, MAPK1) up-regulates TWIST1 by phosphorylation.
  Evidence (PMID 21502402; Homo sapiens, breast cancer cell; inferred from 70% family members): Phosphorylation of serine 68 of twist1 by mapks stabilizes twist1 protein and promotes breast cancer cell invasiveness. this ser 68 is phosphorylated by p38, c-jun n-terminal kinases (jnk), and extracellular signal-regulated kinases1/2 in vitro

Gbeta (protein family: GNB5, GNB3, GNB1, GNB2, GNB4) up-regulates TWIST1 by phosphorylation.
  Evidence (PMID 21502402; Homo sapiens, breast cancer cell; inferred from 70% family members): Phosphorylation of serine 68 of twist1 by mapks stabilizes twist1 protein and promotes breast cancer cell invasiveness. this ser 68 is phosphorylated by p38, c-jun n-terminal kinases (jnk), and extracellular signal-regulated kinases1/2 in vitro

LIMK2 (LIM domain kinase 2) up-regulates the quantity of TWIST1 by phosphorylation.
  Evidence (PMID 30716360; Homo sapiens): LIMK2 directly phosphorylated TWIST1, indicating that LIMK2 also regulates TWIST1 post-translationally (XREF_FIG). LIMK2 positively regulates TWIST1 protein levels.

MAPK1 (Mitogen-activated protein kinase 1) up-regulates TWIST1 by phosphorylation at Ser68 (GGGDEPGsPAQGKRG).
  Evidence (PMID 21502402; Homo sapiens, HEK-293 cell, breast cancer cell): We identified the serine 68 (s68) as a major phosphorylation site of twist1 by mass spectrometry and with specific antibodies. This s68 is phosphorylated by p38, jnk and erk1/2 in vitro, and its phosphorylation levels positively correlate with twist1 protein levels in hek293 and breast cancer cells.

MAPK11 (Mitogen-activated protein kinase 11) up-regulates TWIST1 by phosphorylation at Ser68 (GGGDEPGsPAQGKRG).
  Evidence (PMID 21502402; Homo sapiens, breast cancer cell): Phosphorylation of serine 68 of twist1 by mapks stabilizes twist1 protein and promotes breast cancer cell invasiveness. this ser 68 is phosphorylated by p38, c-jun n-terminal kinases (jnk), and extracellular signal-regulated kinases1/2 in vitro

MAPK14 (Mitogen-activated protein kinase 14) up-regulates TWIST1 by phosphorylation at Ser68 (GGGDEPGsPAQGKRG).
  Evidence (PMID 21502402; Homo sapiens, breast cancer cell): Phosphorylation of serine 68 of twist1 by mapks stabilizes twist1 protein and promotes breast cancer cell invasiveness. this ser 68 is phosphorylated by p38, c-jun n-terminal kinases (jnk), and extracellular signal-regulated kinases1/2 in vitro

MAPK3 (Mitogen-activated protein kinase 3) up-regulates TWIST1 by phosphorylation at Ser68 (GGGDEPGsPAQGKRG).
  Evidence (PMID 21502402; Homo sapiens, breast cancer cell): Phosphorylation of serine 68 of twist1 by mapks stabilizes twist1 protein and promotes breast cancer cell invasiveness. this ser 68 is phosphorylated by p38, c-jun n-terminal kinases (jnk), and extracellular signal-regulated kinases1/2 in vitro

MAPK8 (Mitogen-activated protein kinase 8) up-regulates TWIST1 by phosphorylation at Ser68 (GGGDEPGsPAQGKRG).
  Evidence (PMID 21502402; Homo sapiens, breast cancer cell): Phosphorylation of serine 68 of twist1 by mapks stabilizes twist1 protein and promotes breast cancer cell invasiveness.

PRKCA (Protein kinase C alpha type) stabilizes TWIST1 by phosphorylation at Ser144 (TLPSDKLsKIQTLKL).
  Evidence (PMID 30733340; Homo sapiens, HEK-293T cell): Because most of these sites were predicted to be phosphorylated by protein kinase C (PKC), we overexpressed PKCα in several cell lines and found that it phosphorylates Twist1 on Ser-144. we observed that PKCα-mediated Twist1 phosphorylation at Ser-144 inhibits Twist1 ubiquitination and consequently stabilizes it.

HIF1A (Hypoxia-inducible factor 1-alpha) increases the expression of TWIST1 by transcriptional regulation.
  Evidence (PMID 18635960; Homo sapiens): Hypoxia Promotes Cancer Metastasis throughthe Induction of EMT. Regulation of TWIST Expression by HIF-1 and its Critical Rolein Hypoxia Mediated EMT. Repressionof endogenous HIF-1αby siRNA in cells under hypoxia revertedtheTWISTlevels to pre-hypoxic status, demonstrating that HIF-1αis the major regulator ofTWISTexpression.

HMGA2 (High mobility group protein HMGI-C) increases the expression of TWIST1 by transcriptional regulation.
  Evidence (PMID 18832382; Homo sapiens, HEK-293T cell): We then analyzed the effect of Snail1 depletion on expression of the other four E-cadherin repressors, whose levels become increased by HMGA2 overexpression, Snail2, ZEB1, ZEB2, and Twist in the same panel of cells (Fig. 7, A–C). Depletion of the induced Snail1 levels by the shRNA led to a concomitant and significant decrease in Snail2, ZEB1, and ZEB2 mRNA levels. In the case of ZEB1 and ZEB2, their expression was decreased almost down to the levels of the parental epithelial cells (NMuMG-m). In contrast, Twist levels remained unaltered by the knock-down of endogenous Snail1 (Fig. 7C). These results demonstrate that Snail1 regulates specifically the expression of Snail2, ZEB1, and ZEB2 but not that of Twist. The data suggest that HMGA2 causes EMT by inducing at least two primary transcriptional mediators of this process, Snail1 and Twist.

POU2F1 (POU domain, class 2, transcription factor 1) increases the expression of TWIST1 by transcriptional regulation (indirect).
  Evidence (PMID 23836662; Homo sapiens, MCF-10A cell): This PER2-OCT1 interaction effectively converted OCT1 sites, which normally activate expression, into repressor sites by recruitment of a polycomb repressor complex including EZH2 and SUZ12, as well as HDAC2. We further demonstrated that PER2 served as a transcriptional corepressor, which recruited polycomb proteins EZH2 and SUZ12 as well as HDAC2 to octamer transcription factor 1 (OCT1) (POU2F1) binding sites of the TWIST1 and SLUG promoters to repress expression of these EMT genes.

RUNX2 (Runt-related transcription factor 2) increases the expression of TWIST1 by transcriptional regulation (indirect).
  Evidence (PMID 22641097; Homo sapiens, thyroid cancer cell line): Effective silencing of Runx2 by short interfering RNA (siRNA) demonstrated downregulation of EMT-related molecules (SNAI2, SNAI3 and TWIST1), MMP2 and vasculogenic factors (VEGFA and VEGFC) in thyroid carcinoma cells.

FBXO45 (F-box/SPRY domain-containing protein 1) destabilizes TWIST1 by binding.
  Evidence (PMID 25460509; Homo sapiens, HEK-293 cell): One of the hallmarks of EMT is loss of E-cadherin and gain of N-cadherin expression, which are regulated by the core EMT-inducing transcription factors (EMT-TFs), such as Zeb1/2, Snai1/2 and Twist1. Here, we find that EMT-TFs can be dynamically degraded by an atypical ubiquitin E3 ligase complex Skp1-Pam-Fbxo45 (SPFFbxo45) through the ubiquitin proteasome system (UPS). The key step is recognition of EMT-TFs by Fbxo45 through its SPRY domain for Zeb2, or F-box domain for the other three EMT-TFs Snai1, Snai2 and Twist1, respectively.

CTDSP1 (Carboxy-terminal domain RNA polymerase II polypeptide A small phosphatase 1) down-regulates the activity of TWIST1 by dephosphorylation at Ser68 (GGGDEPGsPAQGKRG).
  Evidence (PMID 26975371; Homo sapiens, HEK-293 cell): These results indicate that SCP1 is the phosphatase that counter-regulates the MAPK-mediated phosphorylation of S68-Twist1.

ZRANB1 (Ubiquitin thioesterase ZRANB1) down-regulates the activity of TWIST1 by deubiquitination.
  Evidence (PMID 29748601; Homo sapiens, HEK-293 cell): Trabid inhibits Twist1 activity by cleaving RNF8-mediated Twist1 K63-linked ubiquitination

IKBKB (Inhibitor of nuclear factor kappa-B kinase subunit beta) down-regulates the activity of TWIST1 by phosphorylation at Thr121 (NVRERQRtQSLNEAF), Ser123 (RERQRTQsLNEAFAA).
  Evidence (PMID 23375009; Homo sapiens): Hence, our current study supports the pivotal role of beta-TRCP in IKKbeta mediated Twist degradation. More importantly, IKKβ-dependent phosphorylation of Twist at T125 and S127 governs its nuclear localization.
  Evidence (PMID 23375009; Homo sapiens): Hence, our current study supports the pivotal role of beta-TRCP in IKKbeta mediated Twist degradation. More importantly, IKKbeta dependent phosphorylation of Twist at T125 and S127 governs its nuclear localization.

Skp1-Pam E3 (complex: MYCBP2, SKP1) destabilizes TWIST1 by polyubiquitination.
  Evidence (PMID 25460509; Homo sapiens, HEK-293 cell): One of the hallmarks of EMT is loss of E-cadherin and gain of N-cadherin expression, which are regulated by the core EMT-inducing transcription factors (EMT-TFs), such as Zeb1/2, Snai1/2 and Twist1. Here, we find that EMT-TFs can be dynamically degraded by an atypical ubiquitin E3 ligase complex Skp1-Pam-Fbxo45 (SPFFbxo45) through the ubiquitin proteasome system (UPS). The key step is recognition of EMT-TFs by Fbxo45 through its SPRY domain for Zeb2, or F-box domain for the other three EMT-TFs Snai1, Snai2 and Twist1, respectively.

EZH2 (Histone-lysine N-methyltransferase EZH2) represses the expression of TWIST1 by transcriptional regulation (indirect).
  Evidence (PMID 23836662; Homo sapiens, MCF-10A cell): We further demonstrated that PER2 served as a transcriptional corepressor, which recruited polycomb proteins EZH2 and SUZ12 as well as HDAC2 to octamer transcription factor 1 (OCT1) (POU2F1) binding sites of the TWIST1 and SLUG promoters to repress expression of these EMT genes.

HDAC2 (Histone deacetylase 2) represses the expression of TWIST1 by transcriptional regulation (indirect).
  Evidence (PMID 23836662; Homo sapiens, MCF-10A cell): We further demonstrated that PER2 served as a transcriptional corepressor, which recruited polycomb proteins EZH2 and SUZ12 as well as HDAC2 to octamer transcription factor 1 (OCT1) (POU2F1) binding sites of the TWIST1 and SLUG promoters to repress expression of these EMT genes.

PER2 (Period circadian protein homolog 2) represses the expression of TWIST1 by transcriptional regulation (indirect).
  Evidence (PMID 23836662; Homo sapiens, MCF-10A cell): We further demonstrated that PER2 served as a transcriptional corepressor, which recruited polycomb proteins EZH2 and SUZ12 as well as HDAC2 to octamer transcription factor 1 (OCT1) (POU2F1) binding sites of the TWIST1 and SLUG promoters to repress expression of these EMT genes.

SUZ12 (Polycomb protein SUZ12) represses the expression of TWIST1 by transcriptional regulation (indirect).
  Evidence (PMID 23836662; Homo sapiens, MCF-10A cell): We further demonstrated that PER2 served as a transcriptional corepressor, which recruited polycomb proteins EZH2 and SUZ12 as well as HDAC2 to octamer transcription factor 1 (OCT1) (POU2F1) binding sites of the TWIST1 and SLUG promoters to repress expression of these EMT genes.